Delayed neuropathy, increased
Key event 2267, AOP-Wiki

Level of organisation: Individual
Upstream events: Demyelination, increased
Taxa (evidence): Homo sapiens
Sex: Unspecific

Part of:
- Inhibition of neuropathy target esterase leading to delayed neuropathy via lysolecithin cell membrane integration (AOP 543, as adverse outcome)
- Inhibition of neuropathy target esterase leading to delayed neuropathy via increased inflammation (AOP 544, as adverse outcome)